Pathway figure: Immune Checkpoint Inhibitors in Tumors Harboring Homologous Recombination Deficiency: Challenges in Attaining Efficacy
Paper: Immune Checkpoint Inhibitors in Tumors Harboring Homologous Recombination Deficiency: Challenges in Attaining Efficacy. Saulo Brito Silva, et al. Front Immunol. 2022;13:826577. PMC8860897, F1
Text mining of the figure suggests these Homo sapiens genes: SIRPA, G6PD, CD47, STAT1, STAT3, IRF1, IRF3

Caption: Increased rate of DNA double strands breaks due to deficiency in HR might evolve with molecular events that lead to challenges in restoring immune responses through immune checkpoint inhibitors. (1) DNA double-strand breaks association with CNV and large structural genetic alterations contribute to an increased flux of unstable mRNA and, ultimately, proteins that may saturate critical chaperones and the proteasome complex, thus leading to a dysfunctional tumor antigen presentation. (2) ATM plays a central role in recognizing DNA strand breaks but can also upregulate glycolysis and PPP to replenish nucleotides and NADPH supply for the upcoming anabolic reactions to restore DNA damages. This metabolic regulation might deprive glucose in the tumor microenvironment and export acid lactic, impacting immune responses. (3) CHK1 is crucial to repair strands breaks but may also activate the STAT1-STAT3-IRF1 signaling pathway that contributes to upregulating PD-L1 expression. (4) Cytosolic DNA censoring can lead to STING-IRF3 production of IFN-I, which might recruit monocytes that will be further exposed to a range of tolerogenic stimuli in the tumor microenvironment. Moreover, the STING signaling pathway might induce IDO1, and the expression of IFN-I might upregulate CD73, thus contributing to producing inhibitory molecules in the tumor microenvironment. Created with BioRender.com.
